Organism: Homo sapiens
Source: OmniPath curated transcription factor targets

Targets, with the resources that list them (2):
- MEF2C (myocyte enhancer factor 2C): KEGG
- PTGS2 (prostaglandin-endoperoxide synthase 2): KEGG

Transcription factor: MAPK4 (mitogen-activated protein kinase 4)
